A KEGG ortholog group

Functional classification
* KEGG Orthology (KO) > Not Included in Pathway or Brite > Unclassified: signaling and cellular processes > Signaling proteins

Name of this ortholog: matrix remodeling-associated protein 5
KEGG ortholog K24400
Symbol: MXRA5

Genes in model organisms
* Homo sapiens (human): MXRA5
* Danio rerio (zebrafish): mxra5a, mxra5b

References
* Poveda J et al. MXRA5 is a TGF-beta1-regulated human protein with anti-inflammatory and anti-fibrotic properties. J Cell Mol Med 21:154-164 (2017) PMID:27599751
